ZMYND11 (zinc finger, MYND-type containing 11)
Signalling relations curated in SPIKE. Organism: Homo sapiens.

- Upstream: ATM regulates (effect not stated) ZMYND11 by phosphorylation [Matsuoka 2007, PMID 17525332]
- Interacts with: TRAF5 (IP) [PMID 20138174]; ETS2 (IP) [PMID 16189514]; TRAF3 (IP) [PMID 20138174]; NCOR1 (IP) [PMID 10734313, 16713569]; PDLIM7 [PMID 19379743]; TRAF2 (IP) [PMID 20138174]; SMAD2 (Y2H) [PMID 15231748]; TRAF1 (IP) [PMID 20138174]; TRAF6 (IP) [PMID 20138174]